AT2G24560, GDSL esterase/lipase (Arabidopsis thaliana)
======================================================

Lipid-related gene in the LIPID MAPS Proteome Database (LMP010285). Gene ID 816992. UniProt Q9SJA9.

Synonyms: F25P17.14; F25P17_14
Alternate names: GDSL esterase/lipase
EC Number: 3.1.1.-
Similarity: Belongs to the 'GDSL' lipolytic enzyme family. {ECO:0000305}.
Subcellular Location: Secreted {ECO:0000305}.
BioCyc pathways: triacylglycerol degradation
GO function: hydrolase activity, acting on ester bonds (IEA)
GO process: lipid catabolic process (IEA)
GO component: extracellular region (IEA)
Domains: Lipase, GDSL